Man6GlcNAc2-protein-A12B1 (cpd36308) in ModelSEED biochemistry

formula C56H93N4O42R2, charge 1; SMILES *[NH2+][C@@H](CC(=O)N[C@@H]1O[C@H](CO)[C@@H](O[C@@H]2O[C@H](CO)[C@@H](O[C@@H]3O[C@H](CO[C@H]4O[C@H](CO[C@H]5O[C@H](CO)[C@@H](O)[C@H](O)[C@@H]5O[C@H]5O[C@H](CO)[C@@H](O)[C@H](O)[C@@H]5O)[C@@H](O)[C@H](O[C@H]5O[C@H](CO)[C@@H](O)[C@H](O)[C@@H]5O)[C@@H]4O)[C@@H](O)[C@H](O[C@H]4O[C@H](CO)[C@@H](O)[C@H](O)[C@@H]4O)[C@@H]3O)[C@H](O)[C@H]2NC(C)=O)[C@H](O)[C@H]1NC(C)=O)C(*)=O

Synonyms: Man6(GlcNAc)2-[protein] (isomer 6A1,2B1); [(mannosyl)6(N-acetylglucosaminyl)2]-L-asparaginyl-[protein] (isomer 6A1,2B1); an alpha-D-Man-(1->3)-[alpha-D-Man-(1->3)-[alpha-D-Man-(1->2)-alpha-D-Man-(1->6)]-alpha-D-Man-(1->6)]-beta-D-Man-(1->4)-beta-D-GlcNAc-(1->4)-beta-D-GlcNAc-1-L-asparaginyl-[protein]

MetaCyc Man6GlcNAc2-protein-A12B1

Formed in:
- H2O + Man7GlcNAc2-protein-A123B1 <=> beta-D-Mannose + Man6GlcNAc2-protein-A12B1 (rxn45146)
Consumed in:
- H2O + Man6GlcNAc2-protein-A12B1 <=> beta-D-Mannose + Mannosyl5-N-Glycans (rxn47484)